ZBTB6: pathway-derived functional interactions
Reactome functional interaction network. Organism: Homo sapiens.

- ZBTB6 is acted on by [expression control] GABPA.